olivomycin A (cpd24318) in ModelSEED biochemistry

formula C58H84O26, charge 0, mass 1196.0; SMILES CO[C@@H]1[C@H](O)C[C@@H](O[C@@H]2C[C@H](Oc3cc(O)c4c(O)c5c(cc4c3)C[C@@H]([C@H](OC)C(=O)[C@@H](O)[C@@H](C)O)[C@H](O[C@H]3C[C@@H](O[C@H]4C[C@@H](O[C@H]6C[C@](C)(O)[C@@H](OC(=O)C(C)C)[C@H](C)O6)[C@H](O)[C@@H](C)O4)[C@H](O)[C@@H](C)O3)C5=O)O[C@H](C)[C@@H]2OC(C)=O)O[C@@H]1C; InChIKey OCOLTXUAPMAMPP-AJVJTBPOSA-N

MetaCyc CPD-14363

Formed in:
- H2O [inside] + ATP [inside] + olivomycin A [inside] => ADP [inside] + Phosphate [inside] + H+ [inside] + olivomycin A [outside] (rxn18845, EC 3.6.3.44)